Automatic matches of the figure's words to Homo sapiens gene names (unchecked): SERP2, BMP4, TUBB2B, CTNNB1, GLI2, SHH
Automatic matches of the figure's words to Mus musculus gene names (unchecked): Serp2, cby, Wnt8a, Bmp4, Tubb2b, Ctnnb1, Gli2, Shh

Caption: This cartoon summarizes our observations and integrates them into the context of previous studies. Cby is associated with the basal body region of the cilia of multicilated cells. The Cby morpholino (“MO” in red) down regulates Cby protein levels, leading to a reduction in both the number of cilia per cell and the density of multiciliated cells in ectodermal explants; both phenotypes were rescued by the injection of Cby-GFP RNA. Cby inhibits the effects of β-catenin on gene expression, as reflected by the effects of both Cby RNA and MO on the activity of the β-catenin-responsive TOPFLASH reporter. Cby is thought to act on gene expression primarily by driving β-catenin out of the nucleus. In the context of the canonical (β-catenin-dependent) Wnt signaling pathway, this inhibits the interaction between β-catenin and LEF/TCF HMG-box type transcription factors involved in gene activation. We note that β-catenin also interacts with other transcription factors, including a subset of Sox type HMG box transcription factors, so the exact details of the Cby MO’s effects on gene expression in any particular cell type remain to be resolved. We have identified two distinct patterns of altered RNA levels in Cby morphant explants. In the first (indicated by blue circled 1), there is a increase in Wnt8a RNA levels and a decrease in BMP4, Noggin, and Tubb2b RNAs. These changes are largely blocked by expression (from injected RNA) of the secreted Wnt inhibitors SFRP2 and DKK1 (in red). This suggests that these effects are dependent upon a feed-forward Wnt signaling loop, which may be autocrine, juxtacrine, or both. SFRP2 also at least partially reverses the Cby morpholino’s effects on multiciliated cell density in explants and neuroectodermal and neural crest marker expression in embryos, again suggesting that the Cby morphant phenotype is due, at least in part, to enhanced Wnt-signaling effects. Cby MO effects on Gli2, Gli3, and Shh RNA levels (indicated by blue circled 2) are not blocked by SFRP2, and so appear to be direct effects of decreasing Cby levels and not mediated by downstream Wnt signaling. SFRP2 does not reverse Cby MO’s effects on cilia number in multiciliated cells or the neural tube, suggesting that these effects involve distinct Cby-regulated processes.
Paper: Chibby functions in Xenopus ciliary assembly, embryonic development, and the regulation of gene expression. Jianli Shi, et al. Dev Biol. ;395(2):287-298. PMC4539557, F9
Pathway figure: This cartoon summarizes our observations and integrates them into the context of previous studies
